Complex: BAX-BAK-IRE1alpha complex
Species: Mus musculus
Database: CORUM
Description: Proapoptotic BAX and BAK modulate the unfolded protein response by a direct interaction with IRE1alpha.
Functions: response to stress; intrinsic apoptotic signaling pathway; endoplasmic reticulum
Purification: far western blotting;  coimmunoprecipitation
Reference: PMID 16645094

Subunits (3):
- Bak1 (BCL2-antagonist/killer 1): Bcl-2 homologous antagonist/killer 
- Bax (BCL2-associated X protein): Apoptosis regulator BAX
- Ern1 (endoplasmic reticulum to nucleus signalling 1): Serine/threonine-protein kinase/endoribonuclease IRE1
